Burseran
KEGG compound C10547
Also called: (+)-Burseran

Properties
* Formula: C22H26O6
* Exact mass: 386.1729
* Mol weight: 386.44

Classification
* Phytochemical compounds > Phenylpropanoids > Lignans > Lignans

Cross-references
* CAS: 23284-23-3
* PubChem: 12730
* ChEBI: 3222
* KNApSAcK: C00000705
* J-GLOBAL: J344.389B
